Cushing syndrome
KEGG disease H01431
Category: Endocrine and metabolic disease

Cushing syndrome (CS) is a rare disorder resulting from prolonged exposure to excess glucocorticoids via exogenous and endogenous sources. The typical clinical features of CS are related to hypercortisolism and include accumulation of central fat, moon facies, neuromuscular weakness, osteoporosis or bone fractures, metabolic complications, and mood changes. Traditionally, endogenous CS is classified as adrenocorticotropic hormone (ACTH)-dependent (about 80%) or ACTH- independent (about 20%). Among ACTH-dependent forms, pituitary corticotroph adenoma (Cushing's disease) is most common. Most pituitary tumors are sporadic, resulting from monoclonal expansion of a single mutated cell. Recently recurrent activating somatic driver mutations in the ubiquitin-specific protease 8 gene (USP8) were identified in almost half of corticotroph adenoma. Germline mutations in MEN1 (encoding menin), AIP (encoding aryl-hydrocarbon receptor-interacting protein), PRKAR1A (encoding cAMP-dependent protein kinase type I alpha regulatory subunit) and CDKN1B (encoding cyclin-dependent kinase inhibitor 1B; also known as p27 Kip1) have been identified in familial forms of pituitary adenomas. However, the frequency of familial pituitary adenomas is less than 5% in patients with pituitary adenomas. Among ACTH-independent CS, adrenal adenoma is most common. Rare adrenal causes of CS include primary bilateral macronodular adrenal hyperplasia (BMAH) or primary pigmented nodular adrenocortical disease (PPNAD).

[Genes]
  (MEN1) MEN1 (menin 1)
  (MEN4) CDKN1B (cyclin dependent kinase inhibitor 1B)
  (CNC1) PRKAR1A (protein kinase cAMP-dependent type I regulatory subunit alpha)
  (PITA1) AIP (AHR interacting HSP90 co-chaperone)
  (PITA2) GPR101 (G protein-coupled receptor 101)
  (PITA3) GNAS (GNAS complex locus)
  (PITA4) USP8 (ubiquitin specific peptidase 8)
  (PITA5) CDH23 (cadherin related 23)
  (AIMAH2) ARMC5 (armadillo repeat containing 5)
  (PPNAD1) PRKAR1A (protein kinase cAMP-dependent type I regulatory subunit alpha)
  (PPNAD2) PDE11A (phosphodiesterase 11A)
  (PPNAD3) PDE8B (phosphodiesterase 8B)
  (PPNAD4) PRKACA (protein kinase cAMP-activated catalytic subunit alpha)
  RASD1 (ras related dexamethasone induced 1)

[Pathways]
  Cortisol synthesis and secretion (hsa04927)

[Networks]
  CRH-ACTH-cortisol signaling (nt06310)
  Cushing syndrome (nt06360)

[Drugs]
  Pasireotide diaspartate
  Pasireotide pamoate
  Osilodrostat phosphate
  Levoketoconazole

[Disease pathway maps]
  Cushing syndrome (hsa04934)

[Subgroups]
  Pituitary adenoma (PITA)
  Non-pituitary tumor
  CRH-producing tumor
  Adrenocortical tumor
  McCane Albright
  ACTH-independent macronodular adrenal hyperplasia (AIMAH)
  Primary pigmented nodular adrenal disease (PPNAD)

[Classification]
  Human diseases in ICD-11 classification > 05 Endocrine, nutritional or metabolic diseases > Endocrine diseases > Disorders of the adrenal glands or adrenal hormone system > 5A70  Cushing syndrome
  Pathway-based classification of diseases > Endocrine system > nt06310  CRH-ACTH-cortisol signaling

[Comment]
  A subset of pituitary adenomas occurs as component tumors of well-characterized familial cancer syndromes, such as multiple endocrine neoplasia (MEN) [DS:H00247], and Carney complex (CNC) [DS:H01820].

[Cross-references]
  ICD-11: 5A70
  MeSH: D003480

[References]
  Lacroix A et al. Cushing's syndrome. Lancet 386:913-27 (2015) doi:10.1016/S0140-6736(14)61375-1
  Lecoq AL et al. Genetic mutations in sporadic pituitary adenomas--what to screen for? Nat Rev Endocrinol 11:43-54 (2015) doi:10.1038/nrendo.2014.181
  Albani A et al. Genetics of Cushing's disease. Clin Endocrinol (Oxf) 88:3-12 (2018) doi:10.1111/cen.13457
  Park JH et al. Germline mutations of the MEN1 gene in Korean families with multiple endocrine neoplasia type 1 (MEN1) or MEN1-related disorders. Clin Genet 64:48-53 (2003) PMID:12791038 [MEN1]
  Pellegata NS et al. Germ-line mutations in p27Kip1 cause a multiple endocrine neoplasia syndrome in rats and humans. Proc Natl Acad Sci U S A 103:15558-63 (2006) PMID:17030811 [CDKN1B]
  Robinson-White A et al. Protein kinase-A activity in PRKAR1A-mutant cells, and regulation of mitogen-activated protein kinases ERK1/2. Hum Mol Genet 12:1475-84 (2003) PMID:12812976 [PRKAR1A]
  Vierimaa O et al. Pituitary adenoma predisposition caused by germline mutations in the AIP gene. Science 312:1228-30 (2006) PMID:16728643 [AIP]
  Trivellin G et al. Gigantism and acromegaly due to Xq26 microduplications and GPR101 mutation. N Engl J Med 371:2363-74 (2014) PMID:25470569 [GPR101]
  Williamson EA et al. G-protein mutations in human pituitary adrenocorticotrophic hormone-secreting adenomas. Eur J Clin Invest 25:128-31 (1995) PMID:7737262 [GNAS]
  Reincke M et al. Mutations in the deubiquitinase gene USP8 cause Cushing's disease. Nat Genet 47:31-8 (2015) PMID:25485838 [USP8]
  Zhang Q et al. Germline Mutations in CDH23, Encoding Cadherin-Related 23, Are Associated with Both Familial and Sporadic Pituitary Adenomas. Am J Hum Genet 100:817-823 (2017) PMID:28413019 [CDH23]
  Faucz FR et al. Macronodular adrenal hyperplasia due to mutations in an armadillo repeat containing 5 (ARMC5) gene: a clinical and genetic investigation. J Clin Endocrinol Metab 99:E1113-9 (2014) PMID:24601692 [ARMC5]
  Groussin L et al. Mutations of the PRKAR1A gene in Cushing's syndrome due to sporadic primary pigmented nodular adrenocortical disease. J Clin Endocrinol Metab 87:4324-9 (2002) PMID:12213893 [PRKAR1A]
  Horvath A et al. A genome-wide scan identifies mutations in the gene encoding phosphodiesterase 11A4 (PDE11A) in individuals with adrenocortical hyperplasia. Nat Genet 38:794-800 (2006) PMID:16767104 [PDE11A]
  Horvath A et al. Mutation in PDE8B, a cyclic AMP-specific phosphodiesterase in adrenal hyperplasia. N Engl J Med 358:750-2 (2008) PMID:18272904 [PDE8B]
  Beuschlein F et al. Constitutive activation of PKA catalytic subunit in adrenal Cushing's syndrome. N Engl J Med 370:1019-28 (2014) PMID:24571724 [PRKACA]
  Uzilov AV et al. Identification of a novel RASD1 somatic mutation in a USP8-mutated corticotroph adenoma. Cold Spring Harb Mol Case Stud 3:a001602 (2017) PMID:28487882 [RASD1]
